MNXR152617: 3-hydroxyacyl-[acyl-carrier-protein] dehydratase (n-C10:0)

Reaction: (R)-3-Hydroxydecanoyl-[acyl-carrier protein] (MNXM728730) = Trans-Dec-2-enoyl-[acyl-carrier protein] (MNXM733432) + H2O (WATER)
Not balanced or not checked.
Compounds:
- (R)-3-Hydroxydecanoyl-[acyl-carrier protein] (MNXM728730; biggM:3hdecACP)
- Trans-Dec-2-enoyl-[acyl-carrier protein] (MNXM733432; biggM:tdec2eACP), C21H37N2O8PS*, charge -1, SMILES [*]OP(=O)([O-])OCC(C)(C)C(O)C(=O)NCCC(=O)NCCSC(=O)C=CCCCCCCC
- H2O (WATER; mnx:WATER), H2O, charge 0, SMILES [H]O[H]
EC numbers: 2.3.1.-; 2.3.1.85 (fatty-acid synthase system); 2.3.1.86 (fatty-acyl-CoA synthase system); 4.2.1.58 (Transferred entry: 4.2.1.59); 4.2.1.59 (3-hydroxyacyl-[acyl-carrier-protein] dehydratase); 4.2.1.60 (Transferred entry: 4.2.1.59); 4.2.1.61 (Transferred entry: 4.2.1.59)

The same reaction in each source database:
- BiGG 3HAD100 (3-hydroxyacyl-[acyl-carrier-protein] dehydratase (n-C10:0)): H2O H2O + Trans-Dec-2-enoyl-[acyl-carrier protein] = (R)-3-Hydroxydecanoyl-[acyl-carrier protein]
- BiGG 3HAD100_1 (3-hydroxyacyl-[acyl-carrier-protein] dehydratase (n-C10:0)): H2O H2O + Trans-Dec-2-enoyl-[acyl-carrier protein] = (R)-3-Hydroxydecanoyl-[acyl-carrier protein]
- BiGG 3HAD101_m (3-hydroxyacyl-[acyl-carrier-protein] dehydratase (C10:1(2E) forming)(mitochondrial)): H2O H2O + Trans-Dec-2-enoyl-[acyl-carrier protein] = (R)-3-Hydroxydecanoyl-[acyl-carrier protein]
